N-hydroxy-L-pipecolate biosynthesis (MetaCyc pathway; reactions matched in BKMS-react)

- 1-piperideine-2-carboxylate/1-pyrroline-2-carboxylate reductase [NAD(P)H] (EC 1.5.1.1) [Homo sapiens CRYM; Mus musculus Crym; Arabidopsis thaliana SARD4]; 1-piperideine-2-carboxylate/1-pyrroline-2-carboxylate reductase (NADPH) (EC 1.5.1.21); thiomorpholine-carboxylate dehydrogenase (EC 1.5.1.25) [Homo sapiens CRYM; Mus musculus Crym]; 1-pyrroline-2-carboxylate reductase [NAD(P)H] (EC 1.5.1.49): L-pipecolate + NADP+ = 1-piperideine-2-carboxylate + NADPH + H+
   note: NADH (see R02201); natural substrates
   ids: KEGG R02203; MetaCyc RXN-19250,RXN-8166; SABIO-RK 2175; BRENDA BR36897
-  (EC 1.5.1); 1-piperideine-2-carboxylate/1-pyrroline-2-carboxylate reductase [NAD(P)H] (EC 1.5.1.1) [Homo sapiens CRYM; Mus musculus Crym; Arabidopsis thaliana SARD4]; 1-piperideine-2-carboxylate/1-pyrroline-2-carboxylate reductase (NADPH) (EC 1.5.1.21); 1-pyrroline-2-carboxylate reductase [NAD(P)H] (EC 1.5.1.49); DELTA1-piperideine-2-carboxylate/DELTA1-pyrroline-2-carboxylate reductase (NADH) (EC 1.5.1.B5): L-pipecolate + NAD+ = DELTA1-piperideine-2-carboxylate + NADH + H+
   note: NADPH (see R02203); natural substrates
   ids: KEGG R02201; MetaCyc RXN-14210,RXN-8166_WOP; SABIO-RK 2174; BRENDA BR51216
-  (EC 1.14.13.M77): L-pipecolate + dioxygen + NADH = N-hydroxy-L-pipecolate + H2O + NAD+
   note: natural substrates
   ids: MetaCyc RXN-21030
-  (EC 2.6.1); branched-chain-amino-acid transaminase (EC 2.6.1.42) [Homo sapiens BCAT1, BCAT2; Mus musculus Bcat1, Bcat2; Saccharomyces cerevisiae S288C BAT1, BAT2; Escherichia coli K-12 ilvE; Arabidopsis thaliana BCAT1, BCAT2, BCAT3, BCAT5, BCAT6; Bacillus subtilis subsp. subtilis str. 168 ilvE, ilvK]: L-lysine + 2-oxoglutarate = 2-oxo-6-aminohexanoate + L-glutamate
   note: natural substrates
   ids: MetaCyc RXN66-565; BRENDA BS356599
-  (EC SPONTANEOUS): 6-Amino-2-oxohexanoate <=> Delta1-Piperideine-2-carboxylate + H2O
   note: non-enzymatic; natural substrates
   ids: KEGG R04175; MetaCyc RXN-8172
Gene names in square brackets are Swiss-Prot proteins with that EC number.